Reaction: NADH + (2E)-3-(3-hydroxyphenyl)prop-2-enoate + O2 = 2,3-dihydroxicinnamic acid + NAD(+) + H2O
Not balanced or not checked.
Compounds:
- NADH (MNXM10; chebi:57945), C21H27N7O14P2, charge -2, SMILES NC(=O)C1=CN([C@@H]2O[C@H](COP(=O)([O-])OP(=O)([O-])OC[C@H]3O[C@@H](N4C=NC5=C4N=CN=C5N)[C@H](O)[C@@H]3O)[C@@H](O)[C@H]2O)C=CC1
- (2E)-3-(3-hydroxyphenyl)prop-2-enoate (MNXM1107995; chebi:47928), C9H7O3, charge -1, SMILES O=C([O-])/C=C/C1=CC=CC(O)=C1
- O2 (MNXM735438; chebi:15379), O2, charge 0, SMILES O=O
- 2,3-dihydroxicinnamic acid (MNXM726802; seedM:cpd29675)
- NAD(+) (MNXM8; chebi:57540), C21H26N7O14P2, charge -1, SMILES NC(=O)C1=CC=C[N+]([C@@H]2O[C@H](COP(=O)([O-])OP(=O)([O-])OC[C@H]3O[C@@H](N4C=NC5=C4N=CN=C5N)[C@H](O)[C@@H]3O)[C@@H](O)[C@H]2O)=C1
- H2O (WATER; mnx:WATER), H2O, charge 0, SMILES [H]O[H]

The same reaction in each source database:
- ModelSEED: NADH + O2 + H+ + 3-Coumaric acid = H2O + NAD + 2,3-dihydroxicinnamic acid

Names: 3-hydroxycinnamate hydroxylase; 3HCINNMH

Source identifiers: ModelSEED rxn29981
MetaNetX MNXR179108
